# Acid amide
KEGG compound C01658

Properties:
* Formula: CHNOR2

Cross-references:
* PubChem: 4807
* ChEBI: 2427
